4-nitrophenyl 2-propylmethylphosphonate
Rattus norvegicus, Comparative Toxicogenomics Database, MeSH C082366

4-nitrophenyl 2-propylmethylphosphonate results in decreased activity of protein:
- Ache (PMID 22247004)
- Bche (PMID 26705700)

4-nitrophenyl 2-propylmethylphosphonate results in increased phosphorylation of protein:
- Ache (PMID 22247004)

Interactions in context:
- pralidoxime affects the reaction [4-nitrophenyl 2-propylmethylphosphonate results in decreased activity of BCHE protein] (PMID 26705700)
